Protein: OLA1 (Obg like ATPase 1)
Species: Homo sapiens
Database: PhosphoSitePlus regulatory sites
Protein type: EC 3.6.3.-; Hydrolase; Nucleolus
UniProt: Q9NTK5

Modified sites with a known effect (1):
- T124 phosphorylation: CDGIFHLtRAFEDDD | function: protein degradation; molecular association, regulation; ubiquitination; intracellular localization | protein binding: AurA (induced) | PMID 37481721
